Cop1 (COP1, E3 ubiquitin ligase)
Mus musculus, UbiBrowser, known E3 ligase substrates

E3 family: DWD

Substrates (2):
- Jun (Jun proto-oncogene, AP-1 transcription factor subunit): Biochemical studies have suggested conflicting roles for the E3 ubiquitin ligase constitutive photomorphogenesis protein 1 (Cop1; also known as Rfwd2) in tumorigenesis, providing evidence for both the oncoprotein c-Jun and the tumor suppressor p53 as its targets; PMID 21403399
- Cebpa (CCAAT/enhancer binding protein alpha): COP1 targets C/EBPalpha for degradation and induces acute myeloid leukemia via Trib1.; PMID 23884858
